Pathway figure: Proposed model for the mechanism by which Dectin-3 induces Mincle expression
Paper: C-type Lectin Receptor Dectin-3 Mediates Trehalose 6,6′-Dimycolate (TDM)-induced Mincle Expression through CARD9/Bcl10/MALT1-dependent Nuclear Factor (NF)-κB Activation. Xue-Qiang Zhao, et al. J Biol Chem. 2014 Oct 24;289(43):30052-30062. PMC4208012, F9
Candidate Homo sapiens genes, from OCR of the figure and alias matching: CLEC4E, CLEC4D, FCRLB, CARD9, CD40, ARHGEF7, ASCC1, H3P40, RELA, SYT1, GORASP1, WNK1, TNF, IL6

Caption: Proposed model for the mechanism by which Dectin-3 induces Mincle expression. Step 1, Dectin-3 functions as an initial sensor for detecting low level of TDM and triggers an intracellular signaling pathway leading to activation of NF-κB in a CARD9-Bcl10-Malt1-dependent manner. Step 2, The activated NF-κB induces the expression of Mincle gene, which results in significantly higher amount of Mincle expressed on the cell surface. Step 3, The high amount of Mincle further activates by TDM to induce the expression of proinflammatory cytokines.
